L-valine biosynthesis in Shewanella baltica (strain OS195)

Class: Amino-acid biosynthesis

Sub-pathway: L-valine from pyruvate
Step 3 of 4: Dihydroxy-acid dehydratase, gene ilvD (Sbal195_4126), UniProt A9L621, EC 4.2.1.9
  (2R)-2,3-dihydroxy-3-methylbutanoate => 3-methyl-2-oxobutanoate + H2O [RHEA:24809]
  (2R,3R)-2,3-dihydroxy-3-methylpentanoate => (S)-3-methyl-2-oxopentanoate + H2O [RHEA:27694]
  Cofactors: [2Fe-2S] cluster, Mg(2+)
  Evidence for the pathway: by sequence model
